bnip1b (ZFIN:ZDB-GENE-120203-6)
Organism: Danio rerio
Type: Gene Ontology causal activity model

Annotated activities:
- bnip1b has protein heterodimerization activity; input bcl2a [physical interaction: PMID 23725763]
Other statements:
- bnip1b (located in endoplasmic reticulum) [direct assay: PMID 23725763]